Automatic matches of the figure's words to Homo sapiens gene names (unchecked): MIR155, IFNAR1, SOCS4, SOCS2, PIAS3, STAT3, JAK2, MYC

Caption: Oncogene miRs that activate the STAT3 signaling pathway and promote the proliferation and invasion of GC cells.
Paper: STAT3 Pathway in Gastric Cancer: Signaling, Therapeutic Targeting and Future Prospects. Milad Ashrafizadeh, et al. Biology (Basel). 2020 Jun;9(6):126. PMC7345582, F3
Pathway figure: Oncogene miRs that activate the STAT3 signaling pathway and promote the proliferation and invasion of GC cells
